Caption: (a) A regulatory pathway, involving the phosphodiesterase (PDE) RmcA and diguanylate cyclase (DGC), links redox cues (in this case, oxidized phenazines) to matrix production in wild type (WT, top) and phenazine-deficient (Δphz, bottom) P. aeruginosa biofilms. Biofilms shown were grown on medium containing 1% tryptone and matrix-staining dyes . (b) Several regulators influence the architecture of E. coli colony biofilms. Sigma factors are shaded pink, and activities that modulate levels of cyclic diguanylate (c-di-GMP) and thereby affect matrix production are shaded cyan. The activities of the regulators are influenced by resource gradients and they control pathways with opposing effects on levels of c-di-GMP. This intracellular signal promotes production of cellulose, a component of the biofilm matrix. RpoS also promotes the synthesis of curli fibers, proteinaceous components of the matrix, via c-di-GMP-independent mechanisms. FlhDC is a transcriptional regulator that controls production of the sigma factor FliA. Both FlhDC and FliA promote production and assembly of flagella, which form a mesh-like structure at the biofilm base (not visible in micrograph on the right). Arrows indicate the overall effects of the indicated regulators and not direct interactions. Additional regulatory steps, some of which have been omitted here for simplicity, are described in detail in . The micrograph at the right shows an E. coli biofilm treated with a fluorescent matrix stain, reproduced with permission from . Part a provided by M. Smiley.
Paper: Gradients and consequences of heterogeneity in biofilms. Jeanyoung Jo, et al. Nat Rev Microbiol. ;20(10):593-607. PMC9590228, F4
Pathway figure: Interplay between resource gradients and biofilm architecture in Pseudomonas aeruginosa and Escherichia coli
